MAP4K4: pathway-derived functional interactions
Reactome functional interaction network. Organism: Homo sapiens.

- MAP4K4 acts on [activation, same complex, same reaction] CHUK.
- MAP4K4 acts on [activation, same complex] MAP3K1.
- MAP4K4 acts on [activation] IKBKB, IKBKG, MAP3K2, MAP3K3, MAP3K8.
- MAP4K4 acts on and is inhibited (-) by [activation, inhibition] HEL-S-96.
- MAP4K4 is acted on by [activation] BIRC3, CD40, CD40 LIGAND, CDK4, CRADD, EFNB1, EIF2AK2, EPHB1, EPHB2, FADD, IL1A, IL1R1, IRAK1, MADD, MAP3K7, MYD88, NCK1, RIPK1, TANK, TNF, TNFRSF1A, TRADD, TRAF2, TRAF3, TRAF6.
- MAP4K4 is functionally linked, without direction, to [same reaction] CASP2.